MNXR202826: reaction in the MetaNetX namespace

Reaction: H(+) (MNXM1) + NADPH (MNXM738702) + S-nitroso-CoA (MNXM747984) = NADP(+) (MNXM5) + sulfinamide-CoA (MNXM747985)
Mass and charge balanced.

The same reaction in each source database:
- Rhea 78375: S-nitroso-CoA + NADPH + H(+) = sulfinamide-CoA + NADP(+)
